Glutathione biosynthesis in Brucella suis biovar 1 (strain 1330)

Class: Sulfur metabolism

Sub-pathway: glutathione from L-cysteine and L-glutamate
Step 2 of 2: Glutathione synthetase, gene gshb (BR2131), UniProt Q8FXW6, EC 6.3.2.3
  gamma-L-glutamyl-L-cysteine + glycine + ATP = glutathione + ADP + phosphate + H(+) [RHEA:13557]
  Cofactors: Mg(2+), Mn(2+)
  Evidence for the pathway: by sequence model
